Cals
Organism: Drosophila melanogaster
Protein name: Calsyntenin-1

Receptors in cell-cell communication lists:
1. Cals (Calsyntenin-1): listed by FlyPhoneDB2; other; high rank; annotation